Reaction: 6-oxocampestanol + O2 + NADPH = cathasterone + NADP(+)
Not balanced or not checked.
Compounds:
- 6-oxocampestanol (MNXM38924; chebi:20747), C28H48O2, charge 0, SMILES CC(C)[C@H](C)CC[C@@H](C)[C@H]1CC[C@H]2[C@@H]3CC(=O)[C@H]4C[C@@H](O)CC[C@]4(C)[C@H]3CC[C@]12C
- O2 (MNXM735438; chebi:15379), O2, charge 0, SMILES O=O
- NADPH (MNXM738702; chebi:57783), C21H26N7O17P3, charge -4, SMILES NC(=O)C1=CN([C@@H]2O[C@H](COP(=O)([O-])OP(=O)([O-])OC[C@H]3O[C@@H](N4C=NC5=C4N=CN=C5N)[C@H](OP(=O)([O-])[O-])[C@@H]3O)[C@@H](O)[C@H]2O)C=CC1
- cathasterone (MNXM45839; chebi:23057), C28H48O3, charge 0, SMILES CC(C)[C@H](C)C[C@H](O)[C@@H](C)[C@H]1CC[C@H]2[C@@H]3CC(=O)[C@H]4C[C@@H](O)CC[C@]4(C)[C@H]3CC[C@]12C
- NADP(+) (MNXM5; chebi:58349), C21H25N7O17P3, charge -3, SMILES NC(=O)C1=CC=C[N+]([C@@H]2O[C@H](COP(=O)([O-])OP(=O)([O-])OC[C@H]3O[C@@H](N4C=NC5=C4N=CN=C5N)[C@H](OP(=O)([O-])[O-])[C@@H]3O)[C@@H](O)[C@H]2O)=C1

The same reaction in each source database:
- ModelSEED: NADPH + O2 + 6-Oxocampestanol = NADP + Cathasterone

Names: RXN-715; reac_898

Source identifiers: ModelSEED rxn30885
MetaNetX MNXR179487
